Biotransformation rule bt0400: 1-Nitro-4-hydroxybenzenoid -> 1,4-Benzoquinone derivative (EAWAG-BBD)

Aerobic Likelihood: Unlikely
EAWAG-BBD Reaction(s):
- 4-Methyl-5-nitrocatechol (Cc1cc(O)c(O)cc1[N+]([O-])=O) + NADP+ + 1/2O2 => 2-Hydroxy-5-methylquinone (CC1=CC(=O)C(O)=CC1=O) + NADPH + NO2-; catalysed by 4-methyl-5-nitrocatechol monooxygenase (EC 1.13.12.-); reference: Johnson GR, Jain RK, Spain JC. J Bacteriol (2002) 184(15): 4219-32.
- p-Nitrophenol (Oc1ccc(cc1)[N+]([O-])=O) + O2 + NADPH => p-Benzoquinone (O=C1C=CC(=O)C=C1) + H2O + NADP+ + NO2-; catalysed by 4-nitrophenol 4-monooxygenase (EC 1.14.13.-); reference: Spain JC, Gibson DT. Appl Environ Microbiol (1991) 57(3): 812-9.
Comments:
This rule is part of the para-nitrophenol pathway super rule.
Similarities:
bt0105: 4-Aminophenol derivative --> 4-Benzoquinone derivative